# Rosmarinine
KEGG compound C10380
Also called: Senecionan-11,16-dione, 1,2-dihydro-2,12-dihydroxy-, (1alpha,2alpha)-

[Properties]
* Formula: C18H27NO6
* Exact mass: 353.1838
* Mol weight: 353.41

[Classification]
* Phytochemical compounds > Alkaloids > Alkaloids derived from ornithine > Pyrrolizidine alkaloids

[Cross-references]
* CAS: 520-65-0
* PubChem: 12566
* KNApSAcK: C00002112
* NIKKAJI: J948.174E
